Function of NMDA receptors and protein kinase C signaling in the JH signaling pathway for male production of D
NMDA receptor activation upstream of methyl farnesoate signaling for short day-induced male offspring production in the water flea, Daphnia pulex. Kenji Toyota, et al. BMC Genomics. 2015;16(1):186. PMC4372037, F5

A model for the function of NMDA receptors and protein kinase C signaling in the JH signaling pathway for male production of D. pulex in response to the short-day, and MF-treated conditions. iGluRs: ionotropic glutamate receptors, PKC: protein kinase C.
